MNXR123530: trans-methoxy-meroacyl-AMP transferase

Reaction: a trans-methoxy-C60-meroacyl-adenylate (MNXM11197) + polyketide synthase PKS13 (MNXM145874) + 2-carboxyhexacosanoyl-CoA (MNXM5459) = CO2 (MNXM13) + a 3-oxo-C86-trans-methoxy-mycolate-[pks13] (MNXM725956) + CoA (MNXM727276) + AMP (MNXM728294)
Not balanced or not checked.
Compounds:
- a trans-methoxy-C60-meroacyl-adenylate (MNXM11197; metacycM:CPD1G-252), C70H129N5O9P, charge -1, SMILES CCCCCCCCCCCCCCCCCCC(C)C(CCCCCCCCCCCCCCCC(C)C1CC1CCCCCCCCCCCCCCCCCC(=O)OP(=O)([O-])OC[C@H]1O[C@@H](N2C=NC3=C(N)N=CN=C32)[C@H](O)[C@@H]1O)OC
- polyketide synthase PKS13 (MNXM145874; metacycM:Polyketide-synthase-PKS13), H4*, charge 0, SMILES [H][*]([H])([H])[H]
- 2-carboxyhexacosanoyl-CoA (MNXM5459; chebi:83578), C48H81N7O19P3S, charge -5, SMILES CCCCCCCCCCCCCCCCCCCCCCCCC(C(=O)[O-])C(=O)SCCNC(=O)CCNC(=O)[C@H](O)C(C)(C)COP(=O)([O-])OP(=O)([O-])OC[C@H]1O[C@@H](N2C=NC3=C2N=CN=C3N)[C@H](O)[C@@H]1OP(=O)([O-])[O-]
- CO2 (MNXM13; chebi:16526), CO2, charge 0, SMILES O=C=O
- a 3-oxo-C86-trans-methoxy-mycolate-[pks13] (MNXM725956; metacycM:3-oxo-C86-trans-methoxy-mycolate-pks13), C86H167O3*, charge 0, SMILES [*]C(=O)C(CCCCCCCCCCCCCCCCCCCCCCCCCC)C(=O)CCCCCCCCCCCCCCCC1CC1C(C)CCCCCCCCCCCCCCCC(OC)C(C)CCCCCCCCCCCCCCCCCC
- CoA (MNXM727276; chebi:57287), C21H32N7O16P3S, charge -4, SMILES CC(C)(COP(=O)([O-])OP(=O)([O-])OC[C@H]1O[C@@H](N2C=NC3=C2N=CN=C3N)[C@H](O)[C@@H]1OP(=O)([O-])[O-])[C@@H](O)C(=O)NCCC(=O)NCCS
- AMP (MNXM728294; chebi:456215), C10H12N5O7P, charge -2, SMILES NC1=NC=NC2=C1N=CN2[C@@H]1O[C@H](COP(=O)([O-])[O-])[C@@H](O)[C@H]1O
EC numbers: 2.3.1

The same reaction in each source database:
- MetaCyc RXN1G-295 (trans-methoxy-meroacyl-AMP transferase): a trans-methoxy-C60-meroacyl-adenylate + 2-carboxycerotoyl-CoA + polyketide synthase PKS13 => a 3-oxo-C86-trans-methoxy-mycolate-[pks13] + CO2 + coenzyme A + AMP
